MNXR170081: arachidonate 12-lipoxygenase

Reaction: (13S,14S)-epoxy-(4Z,7Z,9E,11E,16Z,19Z)-docosahexaenoate + H2O = (14S)-hydroperoxy-(4Z,7Z,10Z,12E,16Z,19Z)-docosahexaenoate
Mass and charge balanced.
EC numbers: 1.13.11.31 (arachidonate 12-lipoxygenase)

The same reaction in each source database:
- MetaCyc RXN-23010: (14S)-HpDHA => (13S,14S)-epoxy-maresin + H2O
- Rhea 53532: (14S)-hydroperoxy-(4Z,7Z,10Z,12E,16Z,19Z)-docosahexaenoate = (13S,14S)-epoxy-(4Z,7Z,9E,11E,16Z,19Z)-docosahexaenoate + H2O
